glucosinolate biosynthesis from hexahomomethionine

Organism: Arabidopsis thaliana
Source: AraCyc 15.0

Reactions in order:
1. L-hexahomomethionine + 2 oxygen + 2 reduced [NADPH-hemoprotein reductase] => 3 H2O + CO2 + 2 oxidized [NADPH-hemoprotein reductase] + (E)-9-(methylthio)nonanaldoxime (EC 1.14.14; RXNQT-4313)
   enzyme: CYP79F2 hexahomomethionine monooxygenase, encoded by AT1G16400.1; Km L-hexahomomethionine 26 µM; located in endoplasmic reticulum; evidence: experimental, PMID 12609033
   enzyme: AT1G79370.1, encoded by AT1G79370.1; evidence: computational
   enzyme: CYP79F1 hexahomomethionine monooxygenase, encoded by AT1G16410.1; Km L-hexahomomethionine 74 µM; located in endoplasmic reticulum; evidence: experimental, PMID 12609033
   enzyme: AT1G58260.1, encoded by AT1G58260.1; evidence: computational
2. (E)-9-(methylthio)nonanaldoxime + oxygen + a reduced [NADPH-hemoprotein reductase] => 1-aci-nitro-9-(methylsulfanyl)nonane + an oxidized [NADPH-hemoprotein reductase] + H2O (RXN-11419)
   enzyme: CYP83A1 9-methylthiononanaldoxime monooxygenase, encoded by AT4G13770.1; evidence: author statement, PMID 12970475
3. 1-aci-nitro-9-(methylsulfanyl)nonane + glutathione => (E)-1-(glutathione-S-yl)-9-(methylthio)-nonylhydroximate + H2O (RXN-11427; spontaneous)
4. (E)-1-(glutathione-S-yl)-9-(methylthio)-nonylhydroximate + H2O => (E)-1-(glycylcystein-S-yl)-9-(methylthio)-nonylhydroximate + L-glutamate (EC 3.4.19; RXN-11435)
   no enzyme is linked to this step in the database
5. (E)-1-(glycylcystein-S-yl)-9-(methylthio)-nonylhydroximate + H2O => 9-(methylthio)nonyl-thiohydroximate + L-seryl-glycine (EC 4.4.1; RXN-11443)
   enzyme: (E)-1-(glycylcystein-S-yl)-9-(methylthio)-nonylhydroximate C-S lyase, encoded by AT4G28410.1, AT4G28420.2, AT2G24850.1; evidence: computational
   enzyme: alkylthiohydroximate C-S lyase, encoded by AT2G20610.1; evidence: experimental, PMID 14871316
6. UDP-α-D-glucose + 9-(methylthio)nonyl-thiohydroximate => H+ + 8-(methylthio)octyldesulfoglucosinolate + UDP (EC 2.4.1.195; RXNQT-4328)
   enzyme: N-hydroxythioamide S-β-glucosyltransferase, encoded by UGT74F1 (AT2G43840.2); evidence: computational
   enzyme: UDP-glucose:thiohydroximate S-glucosyltransferase, encoded by AT1G24100.1; evidence: experimental, PMID 15584955
7. 8-(methylthio)octyldesulfoglucosinolate + 3'-phosphoadenylyl-sulfate => adenosine 3',5'-bisphosphate + H+ + 8-(methylthio)octyl glucosinolate (EC 2.8.2; RXNQT-4333)
   enzyme: 8-methylthiooctyldesulfoglucosinolate sulfotransferase, encoded by AtSOT16 (AT1G74100.1), AtSOT17 (AT1G18590.1), AtSOT18 (AT1G74090.1); evidence: experimental, PMID 19077143
8. 8-(methylthio)octyl glucosinolate + oxygen + NADPH + H+ => 8-(methylsulfinyl)octyl glucosinolate + H2O + NADP+ (EC 1.14.13; RXNQT-4338)
   enzyme: 8-methylthiooctylglucosinolate S-oxygenase, encoded by AT1G63370.1, AT1G12160.1, AT1G12130.1, AT1G62580.1, AT1G12200.1, AT1G62620.1, AT1G63390.1, AT5G07800.1, AT5G61290.1, AT1G62600.1, AT1G63340.1; evidence: computational
   enzyme: 8-methylthiooctylglucosinolate S-oxygenase, encoded by GS-OX2 (AT1G62540.1), GS-OX4 (AT1G62570.1), GS-OX3 (AT1G62560.1), GS-OX5 (AT1G12140.1), GS-OX1 (AT1G65860.1); evidence: experimental, PMID 18799661
   enzyme: 8-(methylthio)octylglucosinolate S-oxygenase, encoded by AT1G62540.2; evidence: computational

Genes (31): CYP79F2, CYP79C1, CYP79F1, CYP79C2, CYP83A1, AT4G28410, AT4G28420, SUR1, TAT3, UGT74F1, UGT74B1, SOT16, SOT17, SOT18, AT1G63370, AT1G12160, FMO GS-OX2, AT1G12130, FMO GS-OX4, NOGC1, FMO GS-OX3, FMO, AT1G62620, AT1G63390, AT5G07800, FMO GS-OX5, FMO GS-OX1, AT5G61290, AT1G62600, AT1G63340, GGT4

Identifier: PWYQT-4475
Pathway class: Glucosinolate Biosynthesis
Linked pathways: 10-(methylthio)-2-oxodecanoate -> aliphatic glucosinolate biosynthesis, side chain elongation cycle
Evidence: experimental
References: PMID 19483696, 20303821, 18799661

Summary:
Glucosinolates are nitrogen and sulfur containing secondary metabolites found mainly in the order Capparales, which includes crop plants such as oilseed rape, and the model plant Arabidopsis of the Brassicaceae family. Glucosinolates play an important role in plant defense. They also give the typical sharp taste and odor to many members of the Brassicaceae family such as mustard.

Glucosinolates are derived from amino acids including methionine, phenylalanine and tyrosine, or tryptophan and are grouped into aliphatic, aromatic, and indolic glucosinolates, respectively. Most of our knowledge on glucosinolate metabolism came from studies in Arabidopsis. Arabidopsis accumulates over 30 different glucosinolates, of which the majority are aliphatic glucosinolates derived from chain elongated methionine (range from homomethionine to hexahomomethionine) (compare aliphatic glucosinolate biosynthesis, side chain elongation cycle). The profile of these glucosinolates varies a lot among Arabidopsis ecotypes, a result of allelic variation of the genes involved in glucosinolate biosynthesis.

The conversion of aldoxime to thiohydroximate in glucosinolate biosynthesis involves the incorporation of reduced sulfur. Cysteine was previously suggested to be the sulfur-donor. Recent evidence indicates, however, glutathione is more likely to be the sulfur-donating molecule [PMID 19483696].
